Caption: The TOL pathway encompasses two different operons, the upper operon, (xylUWCMABN), the products of which transform m-xylene into 3-methylbenzoate, and the lower operon (xylXYZLTEGFJQKIH) that produces enzymes for further metabolism of this compound into TCA cycle intermediates. XylR and XylS are the transcriptional regulators that control the expression of either operon. The master regulatory gene xylR is encoded in a location adjacent to the end of the lower operon and is expressed from the Pr promoter. XylR is produced in an inactive form (R) that, in the presence of the pathway substrate (m-xylene) or pathway intermediates, such as 3-methylbenzyl alcohol (3MBA), changes to an active form (Ra). XylRa then activates both Pu and Ps, triggering expression of the upper pathway and XylS, respectively. At the same time, XylRa acts as repressor of its own transcription, thereby decreasing its own expression. In the absence of m-xylene, XylS is produced at low levels and changes from the inactive form (S) to an active state (Sa) by binding 3-methylbenzoate. In turn, XylSa is able to induce expression of the meta pathway by activating the Pm promoter (note that operons and regulatory elements not to scale).
Paper: Increasing Signal Specificity of the TOL Network of Pseudomonas putida mt-2 by Rewiring the Connectivity of the Master Regulator XylR. Aitor de las Heras, et al. PLoS Genet. 2012 Oct;8(10):e1002963. PMC3469447, F1
Pathway figure: Increasing Signal Specificity of the TOL Network of Pseudomonas putida mt-2 by Rewiring the Connectivity of the Master Regulator XylR
